acireductone dioxygenase (ADI1, UniProt Q03677)

Organism: Saccharomyces cerevisiae S288C
EC: 1.13.11.54

Reactions catalysed:
1,2-Dihydroxy-3-keto-5-methylthiopentene + Oxygen => 2-Oxo-4-methylthiobutanoic acid + Hydrogen Ion + Formic acid

Function:
Catalyzes the formation of formate and 2-keto-4-methylthiobutyrate (KMTB) from 1,2-dihydroxy-3-keto-5-methylthiopentene (DHK-MTPene).